Tricarboxylic acid cycle in Candida tropicalis (Yeast)

Class: Carbohydrate metabolism

Sub-pathway: isocitrate from oxaloacetate
Step 1 of 2: Citrate synthase, mitochondrial, gene CIT, UniProt P79024, EC 2.3.3.16
  oxaloacetate + acetyl-CoA + H2O = citrate + CoA + H(+) [RHEA:16845]
  Location: Mitochondrion matrix
